Pathway: glycolysis
Organism: Alligator mississippiensis (American alligator)

Class: Carbohydrate degradation

Sub-pathway: pyruvate from D-glyceraldehyde 3-phosphate
Step 4 of 5: Enolase, UniProt P42897, EC 4.2.1.11
  (2R)-2-phosphoglycerate = phosphoenolpyruvate + H2O [RHEA:10164]
  Cofactors: Mg(2+)
  Location: Cytoplasm
Step 4 of 5: Alpha-enolase, UniProt Q9PVK2, EC 4.2.1.11
  (2R)-2-phosphoglycerate <=> phosphoenolpyruvate + H2O [RHEA:10164]
  Cofactors: Mg(2+)
  Location: Cytoplasm
